UMP biosynthesis via salvage pathway in Methanococcus maripaludis (strain C6 / ATCC BAA-1332)

Class: Pyrimidine metabolism

Sub-pathway: UMP from uracil
Step 1 of 1: Uracil phosphoribosyltransferase, gene upp (MmarC6_0207), UniProt A9A7A5, EC 2.4.2.9
  UMP + diphosphate = 5-phospho-alpha-D-ribose 1-diphosphate + uracil [RHEA:13017]
  Cofactors: Mg(2+)
  Regulation: Allosterically activated by GTP.
  Evidence for the pathway: by sequence model
